Pathway figure: Hypothesized pathway for lobular neoplasia along a multistep model of breast cancer progression
Paper: Genetic and Phenotypic Characteristics of Pleomorphic Lobular Carcinoma In Situ of the Breast. Yunn-Yi Chen, et al. Am J Surg Pathol. ;33(11):1683-1694. PMC2783988, F6

Caption: Hypothesized pathway for lobular neoplasia along a multistep model of breast cancer progression. Solid arrows indicate the predominant pathway, while dashed arrows indicate a potential pathway. TDLUs, terminal duct lobular units; +, gain; −, loss; E-cad, E-cadherin; ALH, atypical lobular hyperplasia; LCIS, lobular carcinoma in situ; ILC, invasive lobular carcinoma; ↓, decreased expression; PLCIS, pleomorphic LCIS.
